Schematic depicting the metabolic regulation of the mammalian Hippo signaling pathway
Regulation of Tissue Growth by the Mammalian Hippo Signaling Pathway. Kevin I. Watt, et al. Front Physiol. 2017;8:942. PMC5705614, F4

Schematic depicting the metabolic regulation of the mammalian Hippo signaling pathway. Energy stress as observed in settings of glucose withdrawal/starvation inhibits YAP activity via activation of AMPK leading to phosphorylation of AMOT, YAP, or disruption of the YAP/TEAD complex. Metabolic pathways including the mevalonate/HMD CoA reductase-GGPP pathway also influence YAP and TAZ activity via RHOA/RAC1. Activity of this pathway can also be limited by disruption of YAP-TEAD binding by PFK-1.

Possible Homo sapiens genes, matched automatically to the figure's text: RHOA, RAC1, AMOT
